1-Nitrosonaphthalene (cpd10485) in ModelSEED biochemistry

formula C10H7NO, charge 0, mass 157.0; SMILES O=Nc1cccc2ccccc12; InChIKey HXOPMUIUKYURIC-UHFFFAOYSA-N

KEGG C14788

Formed in:
- 1-Nitronaphthalene <=> 1-Nitrosonaphthalene (rxn04835)
Consumed in:
- 2 H+ + 1-Nitrosonaphthalene <=> 1-Naphthylhydroxylamine (rxn04836)